Aplp1
Organism: Mus musculus
Protein name: Amyloid beta precursor like protein 1

Ligands in cell-cell communication lists:
- App (Amyloid-beta precursor protein): listed by ConnectomeDB2025, LIANA mouse consensus; inferred from the human pair; PMID 19126676
- Cntn4 (Contactin-4): listed by LIANA mouse consensus
- Snca (Alpha-synuclein): listed by ConnectomeDB2025; PMID 38821932